MNXR199287: reaction in the MetaNetX namespace

Reaction: norfluorocurarine = 18-hydroxynorfluorocurarine
Not balanced or not checked.
Compounds:
- norfluorocurarine (MNXM1132731; chebi:231650), C19H21N2O, charge 1, SMILES C/C=C1/C[NH+]2CC[C@]34C5=CC=CC=C5NC3=C(C=O)[C@H]1C[C@H]24
- 18-hydroxynorfluorocurarine (MNXM1411770; chebi:231652), C19H21N2O2, charge 1, SMILES O=CC1=C2NC3=CC=CC=C3[C@@]23CC[NH+]2C/C(=C/CO)[C@@H]1C[C@H]23

The same reaction in each source database:
- KEGG R13332: Norfluorocurarine <=> 18-Hydroxynorfluorocurarine
